Organism: Homo sapiens

Regulation collected from pathway and interaction resources:
Signalling regulators without a cited paper, each activates [this gene product]: ATF2, ATF4 [KEGG]
Binding partners, no direction known: ATF2 [KEGG]; ATF4 [KEGG]; ATF6 [KEGG]; ERO1A [KEGG]; NFYB [HPRD, Lit-BM-17; PMID 11306579]; TP53 [HPRD, InnateDB, SPIKE; PMID 12534345, 16713569]; TP73 [HPRD, InnateDB, SPIKE; PMID 12534345]; XBP1 [KEGG]

Intercellular roles and location: intracellular

Target: CEBPZ
Identifier: Q03701
Protein name: CCAAT/enhancer-binding protein zeta